# STAT2
Type: protein
Organism: Homo sapiens
Identifier: P52630
Protein name: Signal transducer and activator of transcription 2

Curated causal relations that act on it:
- CREBBP (Histone lysine acetyltransferase CREBBP) up-regulates the activity of STAT2 by acetylation at Lys390 (QKTLTPEkGQSQGLI).
  Evidence (PMID 17923090; Homo sapiens, HEK-293 cell): STAT2 is another important component of ISGF3 complex, and its acetylation was similar to IFNaR2 and IRF9 acetylation in many respects: CBP downregulation largely abolished STAT2 acetylation induction by IFNa (Figure 6A), and CBP was more potent than transferases tested in catalyzing STAT2 acetylation (Figure 6B). [...] Figure 6 (I) STAT2-K390R substitution has reduced activity in ISGF3 complex formation.
- IRF9 (Interferon regulatory factor 9) up-regulates the activity of STAT2 by binding.
  Evidence (PMID 9242679; Homo sapiens, HeLa cell): Coimmunoprecipitation assays demonstrate p48 association with STAT2 but not STAT1.The studies demonstrate the in vivo existence of a STAT2.p48 complex and a distinct STAT2.STAT1 complex after IFN-alpha stimulation. Data suggest that distinct bipartite complexes STAT2.p48 and STAT2.STAT1 translocate to the nucleus and associate on the DNA target site as ISGF3.
- ZNF804A (Zinc finger protein 804A) up-regulates the activity of STAT2 by binding.
  Evidence (PMID 34364876; Homo sapiens, SH-EP cell): Together these results indicate the formation of ZNF804A:STAT2 protein complex and its translocation from the cytoplasm into the nucleus upon IFN stimulation, suggesting that it may function as a signal transducer that activates IFN-mediated gene expression programs.
- PTPRG (Receptor-type tyrosine-protein phosphatase gamma) up-regulates the activity of STAT2 by dephosphorylation at Tyr690 (NLQERRKyLKHRLIV).
  Evidence (PMID 25624455; in vitro): PTPRG activation by the P1-WD peptide affected the tyrosine phosphorylation of several signaling molecules. Data analysis identified 31 molecules whose phosphorylation was modified in a statistically significant manner (Table I). inhibition of ABL1, BMX, BTK, DAB1, ITGB1, JAK2, KDR, KIT, LIMK1, MET, PDGFRB, SHC1, and VCL correlates with tyrosine dephosphorylation. In contrast, SRC inhibition correlates with hyperphosphorylation of the inhibitory Tyr530 residue and with dephosphorylation of the activatory Tyr419. Moreover, CDK2 and CTTN inhibition correlates with a hyperphosphorylation of the inhibitory Tyr15 and Tyr470, respectively. In contrast, a subgroup of 13 proteins, including BLNK, DOK2, ERBB2, GRIN2B, INSR, PDGFRA, PRKCD, PXN, STAT1, STAT2, STAT3, STAT5A, and ZAP70, appears to be activated by PTPRG activity.
- JAK1 (Tyrosine-protein kinase JAK1) up-regulates the activity of STAT2 by phosphorylation at Tyr690 (NLQERRKyLKHRLIV).
  Evidence (PMID 9020188; Homo sapiens): The stat1 and stat2 proteins are present in the cytoplasm of untreated cells;upon stimulation with ifn-?, They become rapidly activated by tyrosine phosphorylation at a single site catalyzed by receptor associated jak (janus) kinases.
  Evidence (PMID 9020188): STAT2 plays a pivotal role in IFN-a signaling. It is recruited to the activated receptor first and, after phosphorylation by JAK kinases on tyrosine 690, provides a docking site for the SH2 domain of STAT1.
- TYK2 (Non-receptor tyrosine-protein kinase TYK2) up-regulates the activity of STAT2 by phosphorylation.
  Evidence (PMID 27782195; Homo sapiens): JAK1 and TYK2 will phosphorylate and activate STAT1 and STAT2 respectively, leading to the formation of the ternary interferon-stimulated gene factor 3 (ISGF3) complex, composed of STAT1, STAT2 and interferon regulatory factor 9 (IRF9).
- GSK3A (Glycogen synthase kinase-3 alpha) destabilizes STAT2 by phosphorylation at Thr385 (ILTSNQKtLTPEKGQ), Ser381 (RKFNILTsNQKTLTP), Ser393 (LTPEKGQsQGLIWDF).
  Evidence (PMID 31843895; Homo sapiens, HEK-293T cell): GSK3α/β are critical kinases to regulate STAT2 protein stability mediated by FBXW7.The 4-point mutant (STAT2-4A) of STAT2 at S381A/T385A/E389A/S393A inhibited GSK3α/β-mediated STAT2 phosphorylation.
- GSK3B (Glycogen synthase kinase-3 beta) destabilizes STAT2 by phosphorylation at Ser381 (RKFNILTsNQKTLTP), Thr385 (ILTSNQKtLTPEKGQ), Ser393 (LTPEKGQsQGLIWDF).
  Evidence (PMID 31843895; Homo sapiens, HEK-293T cell): GSK3α/β are critical kinases to regulate STAT2 protein stability mediated by FBXW7.The 4-point mutant (STAT2-4A) of STAT2 at S381A/T385A/E389A/S393A inhibited GSK3α/β-mediated STAT2 phosphorylation.
- DCST1 (E3 ubiquitin-protein ligase DCST1) destabilizes STAT2 by ubiquitination.
  Evidence (PMID 27782195; Homo sapiens): DCST1 promotes ubiquitination of STAT2. In our study, DCST1 was found to interact with and promote ubiquitination of STAT2, leading to reduced STAT2 expression and attenuated activation of the ISG induction pathway. DCST1 promotes STAT2 degradation.
- DCST1 (E3 ubiquitin-protein ligase DCST1) down-regulates the activity of STAT2 by ubiquitination.
  Evidence (PMID 27782195; Homo sapiens): DCST1 promotes ubiquitination of STAT2. The ability of DCST1 to degrade STAT2 levels was visible both in the presence and absence of IFNbetastimulation. In our study, DCST1 was found to interact with and promote ubiquitination of STAT2, leading to reduced STAT2 expression and attenuated activation of the ISG induction pathway.
- SCF-FBW7 (complex: SKP1, CUL1, FBXW7) destabilizes STAT2 by ubiquitination.
  Evidence (PMID 31843895; Homo sapiens, HEK-293T cell): These results demonstrate that the interaction between STAT2 and FBXW7 is involved in the SCF complex containing cullin 1 and RBX1.